MNXR181282: alcohol dehydrogenase [NAD(P)+]

Reaction: (R)-(+)-citronellal (MNXM5387) + NADPH (MNXM738702) = NADP(+) (MNXM5) + (4S)-perillyl alcohol (MNXM731537)
Not balanced or not checked.
EC numbers: 1.1.1.71 (alcohol dehydrogenase [NAD(P)(+)])

The same reaction in each source database:
- ModelSEED rxn35947 (alcohol dehydrogenase [NAD(P)+]; ALCOHOL-DEHYDROGENASE-NADP+-RXN.c.metaexp.CPD-12885_CPD-261_NADP_NADPH; alcohol dehydrogenase [NAD(P)]; alcohol:NAD(P)+ oxidoreductase; aldehyde reductase (NADPH/NADH); retinal reductase): NADP + 3 H+ + Perillyl alcohol = NADPH + (R)-(+)-Citronellal
